L-thyroxine(out) = L-thyroxine(in)
Rhea reaction RHEA:71819

Participants:
- L-thyroxine [L-thyroxine zwitterion] (outside): CHEBI:58448; formula C15H11I4NO4, charge 0; SMILES [NH3+][C@@H](Cc1cc(I)c(Oc2cc(I)c(O)c(I)c2)c(I)c1)C(=O)[O-]
- L-thyroxine [L-thyroxine zwitterion] (inside): CHEBI:58448; formula C15H11I4NO4, charge 0; SMILES [NH3+][C@@H](Cc1cc(I)c(Oc2cc(I)c(O)c(I)c2)c(I)c1)C(=O)[O-]
Reaction SMILES (left to right): [NH3+][C@@H](CC1=CC(I)=C(OC2=CC(I)=C(O)C(I)=C2)C(I)=C1)C(=O)[O-]>>[NH3+][C@@H](CC1=CC(I)=C(OC2=CC(I)=C(O)C(I)=C2)C(I)=C1)C(=O)[O-]
Status: approved, transport across a membrane, chemically balanced.
Cross-references: Reactome R-HSA-879575.5; Reactome R-HSA-9631987.3

Enzymes curated in Swiss-Prot (39 proteins, 7 organisms):
- Danio rerio (Zebrafish) (Brachydanio rerio): slc16a10, Monocarboxylate transporter 10 (A1L1W9; physiological direction left-to-right and right-to-left; by similarity); slc16a2, Monocarboxylate transporter 8 (G8XYX6; experimental; PMID:31436139)
- Homo sapiens (Human): SLCO2B1, Solute carrier organic anion transporter family member 2B1 (O94956; curator inference; PMID:19129463); SLC16A2, Monocarboxylate transporter 8 (P36021; experimental; PMID:16887882, PMID:18337592, PMID:20628049, PMID:23550058, PMID:23610131, PMID:26426690, PMID:27805744, PMID:31436139, PMID:38661522, PMID:40368961, PMID:40680733); SLCO1A2, Solute carrier organic anion transporter family member 1A2 (P46721; experimental; PMID:20358049, PMID:19129463); SLCO4C1, Solute carrier organic anion transporter family member 4C1 (Q6ZQN7; experimental; PMID:14993604, PMID:19129463); SLC16A10, Monocarboxylate transporter 10 (Q8TF71; physiological direction left-to-right and right-to-left; experimental; PMID:18337592); SLCO4A1, Solute carrier organic anion transporter family member 4A1 (Q96BD0; physiological direction left-to-right; experimental; PMID:11316767, PMID:19129463); SLCO1B3, Solute carrier organic anion transporter family member 1B3 (Q9NPD5; curator inference; PMID:19129463); SLCO1C1, Solute carrier organic anion transporter family member 1C1 (Q9NYB5; experimental; PMID:12351693, PMID:18566113, PMID:40680733, PMID:19129463, PMID:30296914); SLCO3A1, Solute carrier organic anion transporter family member 3A1 (Q9UIG8; physiological direction left-to-right; experimental; PMID:16971491, PMID:19129463); SLC17A4, Probable small intestine urate exporter (Q9Y2C5; experimental; PMID:30367059, PMID:34937426); SLCO1B1, Solute carrier organic anion transporter family member 1B1 (Q9Y6L6; experimental; PMID:10358072, PMID:10601278, PMID:19129463)
- Mus musculus (Mouse): Slc16a2, Monocarboxylate transporter 8 (O70324; experimental; PMID:31436139); Slc16a10, Monocarboxylate transporter 10 (Q3U9N9; physiological direction left-to-right and right-to-left; by similarity); Slc17a4, Probable small intestine urate exporter (Q5NCM1; by similarity); Slco4c1, Solute carrier organic anion transporter family member 4C1 (Q8BGD4; by similarity); Slco2b1, Solute carrier organic anion transporter family member 2B1 (Q8BXB6; by similarity); Slco4a1, Solute carrier organic anion transporter family member 4A1 (Q8K078; physiological direction left-to-right; by similarity); Slco3a1, Solute carrier organic anion transporter family member 3A1 (Q8R3L5; physiological direction left-to-right; by similarity); Slco1a5, Solute carrier organic anion transporter family member 1A5 (Q91YY5; by similarity); Slco1a4, Solute carrier organic anion transporter family member 1A4 (Q9EP96; by similarity); Slco1c1, Solute carrier organic anion transporter family member 1C1 (Q9ERB5; experimental; PMID:15166123, PMID:22294745, PMID:24691440); Slco1b2, Solute carrier organic anion transporter family member 1B2 (Q9JJL3; by similarity); Slco1a1, Solute carrier organic anion transporter family member 1A1 (Q9QXZ6; by similarity)
- Rattus norvegicus (Rat): Slco1a4, Solute carrier organic anion transporter family member 1A4 (O35913; curator inference; PMID:19129463); Slco1a5, Solute carrier organic anion transporter family member 1A5 (O88397; experimental; PMID:9712861, PMID:19129463); Slco1a1, Solute carrier organic anion transporter family member 1A1 (P46720; curator inference; PMID:19129463); Slco4c1, Solute carrier organic anion transporter family member 4C1 (Q71MB6; by similarity); SLC16A2, Monocarboxylate transporter 8 (Q8K1P8; experimental; PMID:12871948); Slc16a10, Monocarboxylate transporter 10 (Q91Y77; physiological direction left-to-right and right-to-left; by similarity); Slco4a1, Solute carrier organic anion transporter family member 4A1 (Q99N01; physiological direction left-to-right; by similarity); Slco3a1, Solute carrier organic anion transporter family member 3A1 (Q99N02; physiological direction left-to-right; by similarity); Slco1c1, Solute carrier organic anion transporter family member 1C1 (Q9EPZ7; experimental; PMID:12923172, PMID:17667996, PMID:19819953); Slco2b1, Solute carrier organic anion transporter family member 2B1 (Q9JHI3; by similarity); Slco1b2, Solute carrier organic anion transporter family member 1B2 (Q9QZX8; curator inference; PMID:19129463)
- Bos taurus (Bovine): SLCO3A1, Solute carrier organic anion transporter family member 3A1 (Q8HYW2; physiological direction left-to-right; by similarity)
- Macaca fascicularis (Crab-eating macaque) (Cynomolgus monkey): SLCO1C1, Solute carrier organic anion transporter family member 1C1 (Q9GMU6; by similarity)
- Pongo abelii (Sumatran orangutan) (Pongo pygmaeus abelii): SLCO4C1, Solute carrier organic anion transporter family member 4C1 (Q5RFF0; by similarity)

Literature: PMID:10358072, PMID:19819953, PMID:20358049, PMID:31436139, PMID:20628049, PMID:12871948, PMID:16971491, PMID:11159893, PMID:9712861, PMID:12351693, PMID:18337592, PMID:18566113, PMID:29735582, PMID:10601278, PMID:30296914
